Regulation of chondrocyte differentiation enabled by nup62l Drer
GO-CAM causal activity model. Organism: Danio rerio.
Gene products: nup62l

Steps, upstream to downstream:
1. activity of nup62l [PMID 31492028]
   is causally upstream of or within regulation of chondrocyte differentiation [PMID 31492028]
2. activity of nup62l [PMID 31492028]
   is causally upstream of or within regulation of intrinsic apoptotic signaling pathway by p53 class mediator [PMID 31492028]
3. activity of nup62l [PMID 31492028]
   is causally upstream of or within step 4 (canonical Wnt signaling pathway) [PMID 31492028]
4. canonical Wnt signaling pathway
   part of: negative regulation of apoptotic process [PMID 31492028]